Reaction: 52 cis-hexadec-7-enoyl-acp (MNXM6217) + 149 cis-octadec-9-enoyl-acp (MNXM6218) + 60 octadenoyl-acp (MNXM6365) + 717 palmitoyl-[acyl-carrier protein] (MNXM728536) + 22 myristoyl-[acyl-carrier protein] (MNXM728548) = 1000 generic acyl-acp for triacylglycerols (MNXM8642)
Not balanced or not checked.
Compounds:
- cis-hexadec-7-enoyl-acp (MNXM6217; seedM:cpd16625)
- cis-octadec-9-enoyl-acp (MNXM6218; seedM:cpd16636)
- octadenoyl-acp (MNXM6365; seedM:cpd16629)
- palmitoyl-[acyl-carrier protein] (MNXM728536; chebi:5697), C16H31OS*, charge 0, SMILES [*]SC(=O)CCCCCCCCCCCCCCC
- myristoyl-[acyl-carrier protein] (MNXM728548; chebi:50651), C14H27OS*, charge 0, SMILES [*]SC(=O)CCCCCCCCCCCCC
- generic acyl-acp for triacylglycerols (MNXM8642; seedM:cpd16597)

The same reaction in each source database:
- ModelSEED: 0.022 Myristoyl-ACP + 0.717 hexadecanoyl-acp + 0.052 cis-hexadec-7-enoyl-acp + 0.06 octadenoyl-acp + 0.149 cis-octadec-9-enoyl-acp = generic acyl-acp for triacylglycerols

Names: generic acyl-acp of triacylglycerol assembly; ACYL-ACP_TAG-ASSEMBLY-RXN

Source identifiers: ModelSEED rxn12342
MetaNetX MNXR144784
